# Felbinac
KEGG drug group DG00764

Class
Anti-inflammatory
DG01504  Nonsteroidal anti-inflammatory drug (NSAID)
DG01906  Anti-inflammatory drug, acetic acid derivatives
DG01898  Anti-inflammatory drug, phenylacetic acid derivative

Members
D01675  Felbinac (JP19/USAN/INN)  <JP>
D01841  Felbinac ethyl (JAN)

Comment
ATC code: M02AA08
